Organism: Zea mays (Maize)

Sub-pathway: (R)-mevalonate from acetyl-CoA
Step 3 of 3: 3-hydroxy-3-methylglutaryl-coenzyme A reductase, gene HMGR, UniProt O24594, EC 1.1.1.34
  (R)-mevalonate + 2 NADP(+) + CoA = (3S)-3-hydroxy-3-methylglutaryl-CoA + 2 NADPH + 2 H(+) [RHEA:15989]
  Location: Endoplasmic reticulum membrane; Multi-pass membrane protein

Pathway: (R)-mevalonate biosynthesis (metabolic intermediate biosynthesis) in Zea mays (Maize).
